etoposide phosphate
Homo sapiens, Comparative Toxicogenomics Database, MeSH C061400

Interactions in context:
- etoposide phosphate binds to and results in decreased activity of AR protein (PMID 25752796)
- etoposide phosphate binds to and results in decreased activity of PGR protein (PMID 25752796)
